Curated chemical-gene interactions, Comparative Toxicogenomics Database
Organism: Rattus norvegicus

Effects on cell and tissue processes:
- [Cisplatin affects regulation of metabolic process] which results in decreased abundance of the compound, in Urine (PMID 31926187)

Compound: ubiquinol (MeSH C003741)
